EC 1.2.1.107: glyceraldehyde-3-phosphate dehydrogenase (arsenate-transferring)

Class: Oxidoreductases (EC 1.-.-.-) > Acting on the aldehyde or oxo group of donors (EC 1.2.-.-) > With NAD(+) or NADP(+) as acceptor (EC 1.2.1.-)
Reaction catalysed:
- arsenate + D-glyceraldehyde 3-phosphate + NAD(+) = 1-arsono-3-phospho-D-glycerate + NADH + H(+)
Rhea reactions: arsenate + D-glyceraldehyde 3-phosphate + NAD(+) = 1-arsono-3-phospho-D-glycerate + NADH + H(+) (RHEA:68560)
Comments:
- The enzyme, discovered in bacteria, is very similar to EC 1.2.1.12.
- However, the gene encoding it is located in arsenic resistance islands in the chromosome, next to a gene (arsJ) that encodes a transporter that removes the product, 1-arsono-3-phosphoglycerate, from the cell.
- Together the two proteins form an arsenic detoxification system.
